CD70 (CD70 molecule)
Signalling relations curated in SPIKE. Organism: Homo sapiens.

Downstream: CD70 activates (+) CD27 by physical interaction [Nagumo 1998, PMID 9862673]